MNXR118007: 3-hydroxy-arachidoyl-CoA dehydratase

Reaction: (3R)-hydroxyeicosanoyl-CoA (MNXM1363909) = (2E)-eicosenoyl-CoA (MNXM163905) + H2O (WATER)
Mass and charge balanced.
Compounds:
- (3R)-hydroxyeicosanoyl-CoA (MNXM1363909; chebi:76373), C41H70N7O18P3S, charge -4, SMILES CCCCCCCCCCCCCCCCC[C@@H](O)CC(=O)SCCNC(=O)CCNC(=O)[C@H](O)C(C)(C)COP(=O)([O-])OP(=O)([O-])OC[C@H]1O[C@@H](N2C=NC3=C2N=CN=C3N)[C@H](O)[C@@H]1OP(=O)([O-])[O-]
- (2E)-eicosenoyl-CoA (MNXM163905; chebi:74691), C41H68N7O17P3S, charge -4, SMILES CCCCCCCCCCCCCCCCC/C=C/C(=O)SCCNC(=O)CCNC(=O)[C@H](O)C(C)(C)COP(=O)([O-])OP(=O)([O-])OC[C@H]1O[C@@H](N2C=NC3=C2N=CN=C3N)[C@H](O)[C@@H]1OP(=O)([O-])[O-]
- H2O (WATER; mnx:WATER), H2O, charge 0, SMILES [H]O[H]
EC numbers: 4.2.1.-; 4.2.1.119 (enoyl-CoA hydratase 2); 4.2.1.134 (very-long-chain (3R)-3-hydroxyacyl-CoA dehydratase)

The same reaction in each source database:
- MetaCyc RXN-13302: (3R)-3-hydroxy-arachidoyl-CoA => (2E)-icos-2-enoyl-CoA + H2O
- Rhea 39175: (3R)-hydroxyeicosanoyl-CoA = (2E)-eicosenoyl-CoA + H2O
- ModelSEED rxn23565 (3-hydroxy-arachidoyl-CoA dehydratase; (3R)-3-hydroxyacyl-CoA hydro-lyase; 2-enoyl-CoA hydratase 2; AtECH2; D-3-hydroxyacyl-CoA hydro-lyase; D-specific 2-trans-enoyl-CoA hydratase; ECH2; MFE-2; MaoC; PhaJAc; RXN-13302.c; enoyl-CoA hydratase 2): (3R)-3-hydroxy-arachidoyl-CoA = H2O + (2E)-arachidoenoyl-CoA
- ModelSEED rxn23566 (3-hydroxy-arachidoyl-CoA dehydratase; (3R)-3-hydroxyacyl-CoA hydro-lyase; 2-enoyl-CoA hydratase 2; AtECH2; D-3-hydroxyacyl-CoA hydro-lyase; D-specific 2-trans-enoyl-CoA hydratase; ECH2; MFE-2; MaoC; PhaJAc; RXN-13302.r; enoyl-CoA hydratase 2): (3R)-3-hydroxy-arachidoyl-CoA = H2O + (2E)-arachidoenoyl-CoA
- ModelSEED rxn37288 (AtECH2; (3R)-3-hydroxyacyl-CoA hydro-lyase; 2-enoyl-CoA hydratase 2; 3-hydroxy-arachidoyl-CoA dehydratase; D-3-hydroxyacyl-CoA hydro-lyase; D-specific 2-trans-enoyl-CoA hydratase; ECH2; MFE-2; MaoC; PhaJAc; RXN-7699.x.metaexp.CPD-14275_CPD-14280; enoyl-CoA hydratase 2): (3R)-3-hydroxy-arachidoyl-CoA = H2O + (2E)-arachidoenoyl-CoA
